Organism: Homo sapiens
Source: PhosphoSitePlus regulatory sites

Modified sites with a known effect (4):
- Y151 phosphorylation: KKDGLKFyTDPSYFF | process: cell motility, induced; cytoskeletal reorganization | note: induces lamellipodia formation | PMID 17623672
- Y248 phosphorylation: HASDVTDySYPATPN | process: cell motility, induced; cytoskeletal reorganization | note: induces lamellipodia formation | PMID 17623672
- Y337 phosphorylation: LPAQIIEyYNPSGPP | process: cell motility, induced; cytoskeletal reorganization | note: induces lamellipodia formation | PMID 17623672
- Y486 phosphorylation: SRRIAVEySDSDDDS | process: cell motility, induced; cytoskeletal reorganization | note: induces lamellipodia formation | PMID 17623672

Protein: WASF3 (WASP family member 3)
Protein type: Actin-binding; Motility/polarity/chemotaxis
UniProt: Q9UPY6
